Drug: Ioxaglate meglumine (USAN)
KEGG drug D04598

## Properties
  Formula: C24H21I6N5O8. C7H17NO5
  Exact mass: 1463.6765
  Mol weight: 1464.09

## Efficacy
  Diagnostic aid (radiopaque medium)

## Classification
  Anatomical Therapeutic Chemical (ATC) classification > V VARIOUS > V08 CONTRAST MEDIA > V08A X-RAY CONTRAST MEDIA, IODINATED > V08AB Watersoluble, nephrotropic, low osmolar X-ray contrast media > V08AB03 Ioxaglic acid

## Comment
  Component of Hexabrin (TN)
  ATC code: V08AB03
  Chemical structure group: DG01179

## Cross-references
  CAS: 59018-13-2
  PubChem: 47206442
  LigandBox: D04598
  NIKKAJI: J311.480E
